Pathway: lipoprotein biosynthesis (diacylglyceryl transfer)
Organism: Thermosynechococcus vestitus (strain NIES-2133 / IAM M-273 / BP-1)

Class: Protein modification

Member: Phosphatidylglycerol--prolipoprotein diacylglyceryl transferase, gene lgt (tll2157), UniProt Q8DH03, EC 2.5.1.145
  L-cysteinyl-[prolipoprotein] + a 1,2-diacyl-sn-glycero-3-phospho-(1'-sn-glycerol) = an S-1,2-diacyl-sn-glyceryl-L-cysteinyl-[prolipoprotein] + sn-glycerol 1-phosphate + H(+) [RHEA:56712]
  Location: Cell inner membrane; Multi-pass membrane protein
  Function: Catalyzes the transfer of the diacylglyceryl group from phosphatidylglycerol to the sulfhydryl group of the N-terminal cysteine of a prolipoprotein, the first step in the formation of mature lipoproteins.
  Evidence for the pathway: by sequence model
